# CYP19A1, cytochrome P450, family 19, subfamily A, polypeptide 1 (Macaca mulatta)

Lipid-related gene in the LIPID MAPS Proteome Database (LMP013969). Gene ID 678697. UniProt F7HSS5.

Alternate names: cytochrome P450, family 19, subfamily A, polypeptide 1; Cytochrome P450 19A1; aromatase cytochrome P450;
Map Location: chromosome:7
Similarity: Belongs to the cytochrome P450 family.
KEGG pathways: C19/C18-Steroid hormone biosynthesis, pregnenolone => androstenedione => estrone; Metabolic pathways; Ovarian steroidogenesis; Steroid hormone biosynthesis
GO function: aromatase activity (IEA); heme binding (IEA); iron ion binding (IEA)
GO process: androgen metabolic process (IEA); prostate gland growth (IEA)
GO component: endoplasmic reticulum (IEA)
Domains: Cytochrome P450; Cytochrome P450, E-class, group I; Cytochrome P450, conserved site